EC 3.4.11.13: clostridial aminopeptidase

Other names: Clostridium histolyticum aminopeptidase
Class: Hydrolases (EC 3.-.-.-) > Acting on peptide bonds (peptidases) (EC 3.4.-.-) > Aminopeptidases (EC 3.4.11.-)
Reaction catalysed:
- Release of any N-terminal amino acid, including proline and hydroxyproline, but no cleavage of Xaa-|-Pro
Comments:
- A secreted enzyme from Clostridium histolyticum.
